Pathway: S-adenosyl-L-methionine biosynthesis
Organism: Thermotoga petrophila (strain ATCC BAA-488 / DSM 13995 / JCM 10881 / RKU-1)

Class: Amino-acid biosynthesis

Sub-pathway: S-adenosyl-L-methionine from L-methionine
Step 1 of 1: S-adenosylmethionine synthase, gene metK (Tpet_1133), UniProt A5ILS4, EC 2.5.1.6
  L-methionine + ATP + H2O = S-adenosyl-L-methionine + phosphate + diphosphate [RHEA:21080]
  Cofactors: Mg(2+), K(+)
  Location: Cytoplasm
  Evidence for the pathway: by sequence model
